POLR1G (Homo sapiens): relations recorded in Comparative Toxicogenomics Database
This database curates links between chemicals and genes. Its gene-to-gene pairs are inferred by rule, often only because both genes are linked to the same chemical, so the cited papers may not show a direct effect.

POLR1G has its state changed by OGA.
POLR1G is affected by 17beta-estradiol [PMID 31614463]; 2-palmitoylglycerol [PMID 37199045]; 4,4'-sulfonyldiphenol [PMID 31945527]; CGP 52608 [PMID 28238834]; Copper [PMID 20971185]; FR900359 [PMID 37730182]; N(alpha)-methyl-L-tryptophan [PMID 31054353]; aflatoxin B1 [PMID 22100608, 27153756]; all-trans-retinoic acid [PMID 33167477]; benzene-1,2,4-triol [PMID 24530881]; benzo[a]pyrene [PMID 27901495]; bisphenol A [PMID 25047013]; cobalt dichloride [PMID 19320972]; coumarin [PMID 35688186]; dicrotophos [PMID 28302478]; dioxygen [PMID 26516004]; enzyme inhibitor [PMID 23301498]; ethyl methanesulfonate [PMID 23649840]; formaldehyde [PMID 23649840]; geraniol [PMID 27683099]; hydrogen peroxide [PMID 20044591]; leflunomide [PMID 28988120]; methotrexate [PMID 17400583]; methyl methanesulfonate [PMID 23649840]; perfluorooctanoic acid [PMID 36326898].
POLR1G is affected by quercetin [PMID 35688186]; ribonucleotide; silicon dioxide [PMID 25895662]; urethane [PMID 28818685].
POLR1G is in a complex with RORA.